Complex: Nav1.1 voltage-gated sodium channel complex, SCN3B-SCN4B variant
Organism: Homo sapiens
Complex Portal accession: CPX-8642
Assembly: Heterotrimer

Voltage-gated sodium (Nav) channel required for the initiation and transmission of electrical impulses and carries Na+ inward across an excitable membrane. SNCA1 channels are found primarily in the central nervous system.

Properties: The alpha-subunit has 24 transmembrane segments organized into four domains, each of which contains 6 segments (S1-S6). The first four segments (S1-S4) of each domain form the voltage-sensor domain, and S5, S6 and the pore-loop between them form the central pore through which Na+ ions travel down their electrochemical gradient. The intracellular ends of the four pore-lining S6 helices form an activation gate at the intracellular surface of the membrane whilst the loop connecting domains III and IV forms an inactivation gate.

Gene Ontology: voltage-gated sodium channel complex (GO:0001518); membrane depolarization during action potential (GO:0086010); voltage-gated sodium channel activity (GO:0005248)

Components:
- SCN1A (Sodium channel protein type 1 subunit alpha, UniProt P35498), 1 copy
- SCN4B (Sodium channel regulatory subunit beta-4, UniProt Q8IWT1), 1 copy
- SCN3B (Sodium channel regulatory subunit beta-3, UniProt Q9NY72), 1 copy

Disease: A complex neurodevelopmental disorder characterized by a range of developmental delays and epileptic encephalopathy phenotypes. Seizure onset is variable and intellectual disability is variable in presence and severity [MONDO:0100062].; Seizures associated with febrile episodes in childhood without any evidence of intracranial infection or defined pathologic or traumatic cause. It is a common condition, affecting 2-5% of children aged 3 months to 5 years. The majority are simple febrile seizures (generally defined as generalized onset, single seizures with a duration of less than 30 minutes). Complex febrile seizures are characterized by focal onset, duration greater than 30 minutes, and/or more than one seizure in a 24 hour period. The likelihood of developing epilepsy following simple febrile seizures is low. Complex febrile seizures are associated with a moderately increased incidence of epilepsy [MONDO:0800329].; Any familial or sporadic hemiplegic migraine in which the cause of the disease is a mutation in the SCN1A gene [MONDO:0012320].; An adolescence-adult electroclinical syndrome starting in adolescence exhibiting generalized tonic-clonic seizures as the only seizure type [EFO:0007262]; A severe form of epileptic encephalopathy characterized by generalized tonic, clonic, and tonic-clonic seizures that are initially induced by fever and begin during the first year of life. Later, patients also manifest other seizure types, including absence, myoclonic, and simple and complex partial seizures. Psychomotor development delay is observed around the second year of life. Some patients manifest a borderline disease phenotype and do not necessarily fulfill all diagnostic criteria for core DRVT. DRVT is considered to be the most severe phenotype within the spectrum of generalized epilepsies with febrile seizures-plus [MONDO:0100135].
Rhea reactions: RHEA:34963
Reactome: R-HSA-443632
PDB structures: 7DTD
EMDB maps: EMD-30851
Evidence: biological system reconstruction evidence based on paralogy evidence used in manual assertion (ECO:0005546)
References: PMID 33712547, PMID 22992729, PMID 22473783